Enzelkitug (USAN/INN)
KEGG drug D13362

[Properties]
* Formula: C6434H9958N1714O2020S42
* Exact mass: 144897.7450
* Mol weight: 144986.99
* Type: Peptide Monoclonal antibody
* Sequence: (Heavy chain) EVQLLESGGG LVQPGGSLRL SCAASGIDLS TYAMGWVRQA PGKGLEWVGL IHRSGRTYYA TWAKGRFTIS KDSSKNTLYL QMNSLRAEDT AVYYCTRSYP DYSATASIWG QGTTVTVSSA STKGPSVFPL APSSKSTSGG TAALGCLVKD YFPEPVTVSW NSGALTSGVH TFPAVLQSSG LYSLSSVVTV PSSSLGTQTY ICNVNHKPSN TKVDKKVEPK SCDKTHTCPP CPAPELLGGP SVFLFPPKPK DTLMISRTPE VTCVVVDVSH EDPEVKFNWY VDGVEVHNAK TKPREEQYNS TYRVVSVLTV LHQDWLNGKE YKCKVSNKAL PAPIEKTISK AKGQPREPQV YTLPPSREEM TKNQVSLTCL VKGFYPSDIA VEWESNGQPE NNYKTTPPVL DSDGSFFLYS KLTVDKSRWQ QGNVFSCSVM HEALHNHYTQ KSLSLSPGK (Light chain) DIQVTQSPSS LSASVGDRVT ITCQASENIA NALAWYQQKP GKPPKFLIYG ASNLASGVPS RFSGSGSGTD FTFTISSLQP EDIATYYCQQ AYYGNSFVEG TFGGGTKVEI KRTVAAPSVF IFPPSDEQLK SGTASVVCLL NNFYPREAKV QWKVDNALQS GNSQESVTEQ DSKDSTYSLS STLTLSKADY EKHKVYACEV THQGLSSPVT KSFNRGEC (Disulfide bridge: H22-H95, H146-H202, H222-L218, H228-H'228, H231-H'231, H263-H323, H369-H427, H'22-H'95, H'146-H'202, H'222-L'218, H'263-H'323, H'369-H'427, L23-L88, L138-L198, L'23-L'88, L'138-L'198)

[Efficacy]
* Antineoplastic

[Targets]
* CCR8

[Pathways of the targets]
* Cytokine-cytokine receptor interaction (hsa04060)
* Chemokine signaling pathway (hsa04062)

[Classification]
* Target-based classification of drugs > Signaling molecules and receptors > Cytokine receptors > Chemokine receptors > CCR8

[Comment]
* Treatment of patients with locally advanced or metastatic solid tumors

[Cross-references]
* CAS: 2999644-88-9
* PubChem: 530451561
